Pathway: L-proline biosynthesis
Organism: Streptococcus pyogenes serotype M5 (strain Manfredo)

Class: Amino-acid biosynthesis

Sub-pathway: L-glutamate 5-semialdehyde from L-glutamate
Step 2 of 2: Gamma-glutamyl phosphate reductase, gene proA (SpyM50421), UniProt A2RD38, EC 1.2.1.41
  L-glutamate 5-semialdehyde + phosphate + NADP(+) = L-glutamyl 5-phosphate + NADPH + H(+) [RHEA:19541]
  Location: Cytoplasm
  Evidence for the pathway: by sequence model
